Organism: Homo sapiens

Regulation collected from pathway and interaction resources:
- Binding partners, no direction known: FNTA [HINT, HuRI, IntAct; PMID 33961781, 32296183]

Intercellular roles and location: intracellular

Target: PGGT1B
Identifier: P53609
Protein name: Geranylgeranyl transferase type-1 subunit beta